Prinomastat (USAN/INN)
KEGG drug D03797

[Properties]
- Formula: C18H21N3O5S2
- Exact mass: 423.0923
- Mol weight: 423.51

[Efficacy]
- Antineoplastic, Angiogenesis inhibitor, Matrix metalloproteinase inhibitor

[Targets]
- MMP2
- MMP3
- MMP9
- MMP13
- MMP14

[Pathways of the targets]
- Endocrine resistance (hsa01522)
- TNF signaling pathway (hsa04668)
- Leukocyte transendothelial migration (hsa04670)

[Classification]
- Target-based classification of drugs > Peptidases and inhibitors > Metallo peptidases > Family M10 > MMP2
- Target-based classification of drugs > Peptidases and inhibitors > Metallo peptidases > Family M10 > MMP3
- Target-based classification of drugs > Peptidases and inhibitors > Metallo peptidases > Family M10 > MMP9
- Target-based classification of drugs > Peptidases and inhibitors > Metallo peptidases > Family M10 > MMP13
- Target-based classification of drugs > Peptidases and inhibitors > Metallo peptidases > Family M10 > MMP14

[Comment]
- Treatment for retinal and subfoveal choroidal neovascularization

[Cross-references]
- CAS: 192329-42-3
- PubChem: 17397885
- ChEBI: 138885
- PDB-CCD: PN0[PDBj]
- LigandBox: D03797
